Left side:
- menthone: CHEBI:36503; formula C10H18O, charge 0; SMILES CC1CCC(C(C)C)C(=O)C1
- NADPH [NADPH(4−)]: CHEBI:57783; formula C21H26N7O17P3, charge -4; SMILES NC(=O)C1=CN([C@@H]2O[C@H](COP(=O)([O-])OP(=O)([O-])OC[C@H]3O[C@@H](n4cnc5c(N)ncnc54)[C@H](OP(=O)([O-])[O-])[C@@H]3O)[C@@H](O)[C@H]2O)C=CC1
- O2 [dioxygen]: CHEBI:15379; formula O2, charge 0; SMILES O=O
- H(+) [hydron]: CHEBI:15378; formula H, charge 1; SMILES [H+]
Right side:
- 7-isopropyl-4-methyloxepan-2-one: CHEBI:50243; formula C10H18O2, charge 0; SMILES CC1CCC(C(C)C)OC(=O)C1
- NADP(+) [NADP(3−)]: CHEBI:58349; formula C21H25N7O17P3, charge -3; SMILES NC(=O)c1ccc[n+]([C@@H]2O[C@H](COP(=O)([O-])OP(=O)([O-])OC[C@H]3O[C@@H](n4cnc5c(N)ncnc54)[C@H](OP(=O)([O-])[O-])[C@@H]3O)[C@@H](O)[C@H]2O)c1
- H2O [water]: CHEBI:15377; formula H2O, charge 0; SMILES O
Reaction SMILES (left to right): CC1CCC(C(C)C)C(=O)C1.NC(=O)C1=CN([C@@H]2O[C@H](COP(=O)([O-])OP(=O)([O-])OC[C@H]3O[C@@H](N4C=NC5=C4N=CN=C5N)[C@H](OP(=O)([O-])[O-])[C@@H]3O)[C@@H](O)[C@H]2O)C=CC1.O=O.[H+]>>CC1CCC(C(C)C)OC(=O)C1.NC(=O)C1=CC=C[N+]([C@@H]2O[C@H](COP(=O)([O-])OP(=O)([O-])OC[C@H]3O[C@@H](N4C=NC5=C4N=CN=C5N)[C@H](OP(=O)([O-])[O-])[C@@H]3O)[C@@H](O)[C@H]2O)=C1.[H]O[H]
Status: approved, chemically balanced.

Literature: PMID:10832640, PMID:10769172, PMID:10224006

These participants make up RHEA:55016: menthone + NADPH + O2 + H(+) = 7-isopropyl-4-methyloxepan-2-one + NADP(+) + H2O
Cross-references: MetaCyc RXN-9440
General form of 2 reaction(s):
- (1R,4S)-menthone + NADPH + O2 + H(+) = (4R,7S)-7-isopropyl-4-methyloxepan-2-one + NADP(+) + H2O (RHEA:32431)
- (1S,4R)-menthone + NADPH + O2 + H(+) = (4S,7R)-7-isopropyl-4-methyloxepan-2-one + NADP(+) + H2O (RHEA:54872)
